MNXR190646: D-alanyl-D-alanine (DalaDala) transport via diffusion (extracellular to periplasm)

Reaction: D-alanyl-D-alanine [side 1] = D-alanyl-D-alanine [side 2]
Mass and charge balanced. Transport between compartments.

The same reaction in each source database:
- BiGG ALAALAtex (D-alanyl-D-alanine (DalaDala) transport via diffusion (extracellular to periplasm)): D-Alanyl-D-alanine [periplasm] = D-Alanyl-D-alanine [extracellular]
- BiGG EX_alaala_e (D-Alanyl-D-alanine exchange): D-Alanyl-D-alanine [model boundary] = D-Alanyl-D-alanine [extracellular]
- ModelSEED rxn08099 (D-alanyl-D-alanine (DalaDala) transport via diffusion (extracellular to periplasm); ALAALAtex; D-alanyl-D-alanine (DalaDala) transport via diffusion): Ala-Ala [inside] = Ala-Ala [outside]
- ModelSEED rxn29313 (TRANS-RXNBWI-115486.ce.maizeexp.D-ALA-D-ALA_D-ALA-D-ALA; D-alanyl-D-alanine (DalaDala) transport via diffusion): Ala-Ala [outside] = Ala-Ala [inside]
- ModelSEED rxn33645 (D-alanyl-D-alanine (DalaDala) transport via diffusion; TR_met729_c_p): Ala-Ala [inside] = Ala-Ala [outside]
